Category: AuxillaryTransportUnit;KCNMB
Organism: Homo sapiens
Source: Surfaceome, subclasses

Members (4):
1. KCNMB1, KCNMB2, KCNMB3, KCNMB4